Pathway figure: Some key insect recognition, signaling and response genes are missing in the pea aphid
Paper: Immunity and other defenses in pea aphids, Acyrthosiphon pisum. Nicole M Gerardo, et al. Genome Biol. 2010;11(2):R21-R21. PMC2872881, F1
Possible Drosophila melanogaster genes, matched automatically to the figure's text: imd, Rel, Dredd, tak, hep, Jra, kay, Myd88, sps, dor, TP53INP, Is, jar, vis

Caption: Some key insect recognition, signaling and response genes are missing in the pea aphid. Previously sequenced genomes of other insects (flies, mosquitoes, bees, beetles) have indicated that immune signaling pathways, seen here, are conserved across insects. In aphids, missing IMD pathway members (dashed lines) include those involved in recognition (PGRPs) and signaling (IMD, dFADD, Dredd, REL). Genes encoding antimicrobial peptides common in other insects, including defensins and cecropins, are also missing. In contrast, we found putative homologs for most genes central to the Toll, JNK and JAK/STAT signaling pathways.
